# Clodronic acid Drug Metabolism (SMP0130640, PW132308)

Organism: Homo sapiens
Category: Metabolite Pathway / Metabolic

## Summary
Clodronic acid is a drug that is not metabolized by the human body as determined by current research and biotransformer analysis. Clodronic acid passes through the liver and is then excreted from the body mainly through the kidney.

## Proteins
Solute carrier organic anion transporter family member 1B1 (SLCO1B1, Q9Y6L6)

## Compounds and other labels in the diagram
Liver

## References
PMID 29126136, PMID 10358072, PMID 10601278, PMID 10644574